Pathway figure: Ferroptosis regulation and genetic mutations in renal cell carcinoma
Paper: Genetic mutations governing ferroptosis sensitivity and resistance: a precision approach to cancer therapy. Peyman Tabnak, et al. Cell Death Dis. 2026 Dec;17(1). PMC13315318, F8
Automatic matches of the figure's words to Homo sapiens gene names (unchecked): KDM5C, VHL, GPX4

Caption: DJ-1 mutations (T19) impair the SAHH-mediated production of GSH, reducing antioxidant defenses and promoting ferroptotic cell death. Loss of VHL function leads to increased ROS accumulation and downregulation of GPX4, further sensitizing cells to ferroptosis. Meanwhile, KDM5C mutations enhance the pentose phosphate pathway (PPP), boosting NADPH and GSH levels, thereby conferring ferroptosis resistance. These genetic alterations collectively regulate the oxidative stress balance in RCC, influencing tumor survival and therapeutic vulnerabilities
